# Spinal Cord Laceration
Organism: Homo sapiens
Source: DisGeNet, disease

Members (8):
AKT1S1, AQP1, AQP4, CASP3, HIF1A, P2RX7, SOD1, VEGFA